# CYP77A4, cytochrome P450, family 77, subfamily A, polypeptide 4 (Arabidopsis thaliana)

Lipid-related gene in the LIPID MAPS Proteome Database (LMP010076). Gene ID 830343. UniProt Q9LZ31.

Synonyms: cytochrome P450; family 77; polypeptide 4; subfamily A; T1E3.20; T1E3_20
Alternate names: cytochrome P450, family 77, subfamily A, polypeptide 4
EC Number: 1.14.-.-
Cofactor: Name=heme; Xref=ChEBI:CHEBI:30413; Evidence={ECO:0000250};
Function: Catalyzes the epoxidation of physiological unsaturated fatty acids in vitro. Can use laurate, oleate, linoleate, linolenate and vernolate as substrate. {ECO:0000269 PubMed:19120447}.
Similarity: Belongs to the cytochrome P450 family. {ECO:0000305}.
Subcellular Location: Membrane {ECO:0000305}; Single-pass membrane protein {ECO:0000305}.
KEGG pathways: Biosynthesis of secondary metabolites; Limonene and pinene degradation; Metabolic pathways; Stilbenoid, diarylheptanoid and gingerol biosynthesis
GO function: heme binding (IEA); iron ion binding (IEA); monooxygenase activity (IEA); oxidoreductase activity, acting on paired donors, with incorporation or reduction of molecular oxygen (IEA)
GO process: fatty acid oxidation (IDA)
GO component: integral component of membrane (IEA)
Domains: Cytochrome P450; Cytochrome P450, E-class, group I; Cytochrome P450, conserved site